RNF31: pathway-derived functional interactions
Reactome functional interaction network. Organism: Homo sapiens.

RNF31 acts on [activation, catalysis, inhibition, same complex, shared input] CYLD.
RNF31 acts on [activation, same complex, shared input] OPTN.
RNF31 acts on [activation] RACK1.
RNF31 acts on and is acted on by [activation, catalysis, same complex, shared input] SPATA2.
RNF31 acts on and is acted on by [catalysis, same complex, same reaction, shared input] RIPK1, TNF, TNFRSF1A, TRADD, TRAF2.
RNF31 acts on and is acted on by [catalysis, same complex, shared input] BIRC2, BIRC3, RBCK1, SHARPIN.
RNF31 acts on and is inhibited (-) by [activation, inhibition] TNFAIP3.
RNF31 is functionally linked, without direction, to [activation, inhibition, same complex, shared input] CHUK, IKBKB, IKBKG.
RNF31 is functionally linked, without direction, to [catalysis, inhibition, same complex, shared input] RPS27A, UBA52, UBB, UBC, UBE2L3.
RNF31 is functionally linked, without direction, to [same complex, shared input] CFLAR, IKBKE, MAP3K7, OTULIN, TAB1, TAB2, TAB3, TBK1.
RNF31 is functionally linked, without direction, to [same reaction] MIB2.